# WASHC3
Organism: Homo sapiens

Complexes listed under this subunit:
- WASH complex, variant WASHC1/WASHC2A: WASHC1, WASHC5, WASHC4, WASHC2A, WASHC3 [ComplexPortal; PMID 23721880, 14755292, 18159949]
- WASH complex, variant WASH2P/WASHC2C: WASHC5, WASHC4, WASH2P, WASHC3, WASHC2C [ComplexPortal; PMID 23721880, 14755292, 18159949]
- WASH complex, variant WASH4P/WASHC2A: WASH4P, WASHC5, WASHC4, WASHC2A, WASHC3 [ComplexPortal; PMID 23721880, 14755292, 18159949]
- WASH complex, variant WASH3P/WASHC2C: WASH3P, WASHC5, WASHC4, WASHC3, WASHC2C [ComplexPortal; PMID 23721880, 14755292, 18159949]
- WASH complex, variant WASH2P/WASHC2A: WASHC5, WASHC4, WASHC2A, WASH2P, WASHC3 [ComplexPortal; PMID 23721880, 14755292, 18159949]
- WASH complex, variant WASH3P/WASHC2A: WASH3P, WASHC5, WASHC4, WASHC2A, WASHC3 [ComplexPortal; PMID 23721880, 14755292, 18159949]
- WASH complex, variant WASH4P/WASHC2C: WASH4P, WASHC5, WASHC4, WASHC3, WASHC2C [ComplexPortal; PMID 23721880, 14755292, 18159949]
- WASH complex, variant WASH6P/WASHC2A: WASHC5, WASHC4, WASHC2A, WASH6P, WASHC3 [ComplexPortal; PMID 23721880, 14755292, 18159949]
- WASH complex, variant WASH6P/WASHC2C: WASHC5, WASHC4, WASH6P, WASHC3, WASHC2C [ComplexPortal; PMID 23721880, 14755292, 18159949]
- WASH complex: WASHC1, WASHC5, WASHC4, WASHC3, WASHC2C [CORUM, ComplexPortal, SIGNOR; PMID 20498093, 14755292, 18159949, 23721880]